Socs1: innate immunity interactions
Curated in InnateDB. Organism: Mus musculus.

- Complex of 4 interactors (physical association; Socs1 dna). chromatin immunoprecipitation assay, fibroblast, embryonic fibroblast cell line, PMID 24413774
- Crebbp physically interacts with Socs1 (physical interaction). coimmunoprecipitation, erythroleukemia cell line, PMID 16920712
- INSR physically interacts with Socs1 (physical interaction). gst pull down, hepatoma cell line, PMID 15169905
- IRF1 interacts with Socs1 (physical association; Socs1 dna). electrophoretic mobility supershift assay, keratinocyte, keratinocyte cell line, PMID 19482358
- Kit physically interacts with Socs1 (physical interaction). two hybrid, PMID 10022833; two hybrid, PMID 14707129; two hybrid, PMID 10679268
- Rela physically interacts with Socs1 (physical interaction). coimmunoprecipitation, monocyte, spleen, PMID 14690596
- SP2 interacts with Socs1 (physical association; Socs1 dna). electrophoretic mobility supershift assay, keratinocyte, keratinocyte cell line, PMID 19482358
- Socs1 interacts with Ifnar1 (physical association; Socs1 dna). anti bait coimmunoprecipitation, epithelial cell, embryonic kidney cell line, PMID 21757742
- Socs1 interacts with Ifngr1 (physical association). anti bait coimmunoprecipitation, macrophage, bone marrow, PMID 19734231; affinity chromatography technology, PMID 19734231
- Socs1 interacts with Irf1 (physical association). unspecified method, PMID 10820262; electrophoretic mobility supershift assay, fibroblast, embryonic fibroblast cell line, PMID 10820262
- Socs1 interacts with Irf8 (physical association; Socs1 dna). chromatin immunoprecipitation array, macrophage, ascites, PMID 21731497
- Socs1 interacts with Mir155 (transcriptional regulation; Mir155 rna). enzymatic study, macrophage, ascites, PMID 19699171; enzymatic study, natural killer cell, PMID 23572582
- Socs1 interacts with Mir155 (transcriptional regulation; Mir155 rna, Socs1 rna). enzymatic study, macrophage, ascites, PMID 19699171; enzymatic study, natural killer cell, PMID 23572582
- Socs1 interacts with Tirap (physical association). coimmunoprecipitation, hepatocyte, liver, PMID 19296467; affinity chromatography technology, PMID 19296467
- Socs1 interacts with Tyk2 (physical association; Socs1 dna). anti bait coimmunoprecipitation, epithelial cell, embryonic kidney cell line, PMID 21757742
- Socs1 physically interacts with Ifngr1 (physical interaction). anti tag coimmunoprecipitation, embryonic fibroblast cell line, PMID 15522878
- Socs1 physically interacts with Jak2 (physical interaction). anti tag coimmunoprecipitation, embryonic fibroblast cell line, PMID 15522878; anti tag coimmunoprecipitation, kidney cell line, PMID 18508766; coimmunoprecipitation, PMID 9869640; unspecified method, PMID 9202126; two hybrid, PMID 10679268
- Socs1 physically interacts with Pim1 (physical interaction). anti tag coimmunoprecipitation, fibroblast, kidney, PMID 14764533
- Socs1 physically interacts with Socs2 (physical interaction). anti tag coimmunoprecipitation, kidney cell line, PMID 16956890
- Socs1 physically interacts with Tceb1 (physical interaction). coimmunoprecipitation, epithelial cell, collecting duct, PMID 9869640; anti tag coimmunoprecipitation, kidney cell line, PMID 15601820; pull down, PMID 9869640; affinity chromatography technology, PMID 15304214
- Socs1 physically interacts with Tceb2 (physical interaction). coimmunoprecipitation, fibroblast, PMID 9869640; anti tag coimmunoprecipitation, kidney cell line, PMID 15601820; pull down, PMID 9869640
- Stat1 interacts with Socs1 (physical association; Socs1 dna). chromatin immunoprecipitation assay, fibroblast, embryonic fibroblast cell line, PMID 24413774
- TCEB1 physically interacts with Socs1 (physical interaction). anti tag coimmunoprecipitation, epithelial cell, liver cancer cell, PMID 9869640; pull down, PMID 19385048
- TCEB2 physically interacts with Socs1 (physical interaction). anti tag coimmunoprecipitation, epithelial cell, liver cancer cell, PMID 9869640; pull down, PMID 19385048